Organism: Homo sapiens

Complexes listed under this subunit:
1. B4DTL8 x4, [this subunit] x4 [PDB; PDB:7tpb]

Subunit: DLC1